A mathematical model

Component interface
  d(Vm)/dtime = 1
  d(cMgADP)/dtime = 0
  d(cNa_i)/dtime = 0
Component NaK_pump
  cPi = cPi_sum / (1 + cK_i / eq_KPi + cH / eq_HPi + cNa_i / eq_NaPi)
  dG_Na = gas_const * body_temp * ln(cNa_e / cNa_i) - faraday_const * 0.001 * Vm
  dG_K = gas_const * body_temp * ln(cK_i / cK_e) + faraday_const * 0.001 * Vm
  dG_pump = 2 * dG_K + 3 * dG_Na
  dG_ATP = -29600 - gas_const * body_temp * ln(cMgATP / (0.001 * cMgADP * cPi))
  net_free_energy = dG_ATP + dG_pump
  dimless_Na_i = cNa_i / (eq_Na_base_i * exp(partition_factor * faraday_const * 0.001 * Vm / (3 * gas_const * body_temp)))
  dimless_Na_e = cNa_e / (eq_Na_base_e * exp((1 + partition_factor) * faraday_const * 0.001 * Vm / (3 * gas_const * body_temp)))
  dimless_K_i = cK_i / eq_K_i
  dimless_K_e = cK_e / eq_K_e
  dimless_MgATP = cMgATP / eq_MgATP
  alpha1 = k1 * dimless_Na_i^3 / ((1 + dimless_Na_i)^3 + (1 + dimless_K_i)^2 - 1)
  alpha2 = k2
  alpha3 = k3 * dimless_K_e^2 / ((1 + dimless_Na_e)^3 + (1 + dimless_K_e)^2 - 1)
  alpha4 = k4 * dimless_MgATP / (1 + dimless_MgATP)
  minus_alpha1 = minus_k1 * cMgADP
  minus_alpha2 = minus_k2 * dimless_Na_e^3 / ((1 + dimless_Na_e)^3 + (1 + dimless_K_e)^2 - 1)
  minus_alpha3 = minus_k3 * cPi * cH / (1 + dimless_MgATP)
  minus_alpha4 = minus_k4 * dimless_K_i^2 / ((1 + dimless_Na_i)^3 + (1 + dimless_K_i)^2 - 1)
  diagram_sum = minus_alpha3 * minus_alpha2 * minus_alpha1 + alpha4 * minus_alpha2 * minus_alpha1 + alpha4 * alpha2 * alpha3 + alpha4 * minus_alpha1 * alpha3 + minus_alpha3 * minus_alpha2 * alpha1 + alpha4 * minus_alpha2 * alpha1 + alpha4 * alpha1 * alpha3 + minus_alpha3 * alpha1 * alpha2 + alpha4 * alpha1 * alpha2 + alpha1 * alpha2 * alpha3 + minus_alpha4 * minus_alpha3 * minus_alpha1 + minus_alpha4 * minus_alpha3 * alpha2 + minus_alpha4 * minus_alpha3 * minus_alpha2 + minus_alpha4 * minus_alpha1 * minus_alpha2 + minus_alpha4 * alpha2 * alpha3 + minus_alpha4 * minus_alpha1 * alpha3
  v_cyc = (alpha1 * alpha2 * alpha3 * alpha4 - minus_alpha1 * minus_alpha2 * minus_alpha3 * minus_alpha4) / diagram_sum

This is Development of models of active ion transport for whole-cell modelling: cardiac sodium-potassium pump as a case study (CellML model).

Publication: PMID 15142754

This CellML model runs in both OpenCell and COR.
ABSTRACT: This study presents a method for the reduction of biophysically-based kinetic models for the active transport of ions. A lumping scheme is presented which exploits the differences in timescales associated with fast and slow transitions between model states, while maintaining the thermodynamic properties of the model. The goal of this approach is to contribute to modelling of the effects of disturbances to metabolism, associated with ischaemic heart disease, on cardiac cell function. The approach is illustrated for the sodium-potassium pump in the myocyte. The lumping scheme is applied to produce a 4-state representation from the detailed 15-state model of Lauger and Apell, Eur. Biophys. J. 13 (1986) 309, for which the principles of free energy transduction are used to link the free energy released from ATP hydrolysis (deltaGATP) to the transition rates between states of the model. An iterative minimisation algorithm is implemented to determine the transition rate parameters based on the model fit to experimental data. Finally, the relationship between deltaGATP and pump cycling direction is investigated and compared with recent experimental findings.
The original paper reference is cited below:
Development of models of active ion transport for whole-cell modelling: cardiac sodium-potassium pump as a case study, N. P. Smith and E. J. Crampin, 2004, Progress in Biophysics and Molecular Biology PubMed ID: 15142754